Biosynthesis of albachelin in Amycolatopsis alba DSM 44262

Organism: Amycolatopsis alba DSM 44262 (NCBI taxon 1125972)
Biosynthetic class: NRPS, Type I
Locus: NZ_KB913032.1, positions 6431187-6464849
Annotation: completeness unknown, quality questionable.

Compounds
- albachelin: C28H49N9O14, 735.3400 Da; class Linear; SMILES [H]C(N(CCCC(C(NC(C(N(CCC[C@@H](C(NC(C(NC(C(NC1C(N(O)CCC1)=O)=O)CO)=O)CO)=O)NC)O)=O)CO)=O)NC(C)=O)O)=O; bioactivity: siderophore; structure evidence: NMR [doi:10.1007/s10534-015-9842-z]

Genes, in cluster order
- AMYAL_RS0130200 (WP_020635017.1; 315 aa, - strand): methionyl-tRNA formyltransferase. predicted role: biosynthetic, additional; EC 2.1.2.9
- AMO (AMYAL_RS0130205, WP_039794392.1; 447 aa, + strand): Ornithine N-monooxygenase. predicted role: biosynthetic; domains Orn_monoox, Pyr_redox_2
- AMYAL_RS0130210 (WP_084702182.1; 7412 aa, + strand): non-ribosomal peptide synthetase. predicted role: biosynthetic; domain order Condensation_Starter - AMP-binding - PCP - Condensation_DCL - AMP-binding - PCP - Epimerization - Cglyc - AMP-binding - nMT - PCP - Condensation_LCL - AMP-binding - PCP - Condensation_LCL - AMP-binding - PCP - Cglyc - AMP-binding - PCP - Epimerization - TIGR01720
- AMYAL_RS0130215 (WP_020635020.1; 69 aa, + strand): MbtH family protein. predicted role: biosynthetic, additional
- AMYAL_RS0130220 (WP_026467576.1; 344 aa, + strand): DUF4073 domain-containing protein
- AMYAL_RS0130225 (WP_020635022.1; 361 aa, - strand): iron-siderophore ABC transporter substrate-binding protein. predicted role: transport
- AMYAL_RS0130230 (WP_020635023.1; 585 aa, - strand): ABC transporter ATP-binding protein. predicted role: transport
- AMYAL_RS0130235 (WP_020635024.1; 558 aa, - strand): ABC transporter ATP-binding protein. predicted role: transport
- AMYAL_RS0130240 (WP_020635025.1; 347 aa, + strand): iron chelate uptake ABC transporter family permease subunit. predicted role: transport
- AMYAL_RS0130245 (WP_039795885.1; 345 aa, + strand): iron chelate uptake ABC transporter family permease subunit. predicted role: transport

Assembly line
Modules named Unk have no recorded position, so they may be out of order or listed twice.
Module Unk01 on AMYAL_RS0130210 (NRPS type1): adenylation selecting N5-formyl-N5-hydroxyornithine [Structure-based inference [PMID 25749409]]
Module Unk02 on AMYAL_RS0130210 (NRPS type1): adenylation selecting serine [Structure-based inference [PMID 25749409]]
Module Unk03 on AMYAL_RS0130210 (NRPS type1): adenylation selecting N5-hydroxyornithine [Structure-based inference [PMID 25749409]]
Module Unk04 on AMYAL_RS0130210 (NRPS type1): adenylation selecting serine [Structure-based inference [PMID 25749409]]
Module Unk05 on AMYAL_RS0130210 (NRPS type1): adenylation selecting serine [Structure-based inference [PMID 25749409]]
Module Unk06 on AMYAL_RS0130210 (NRPS type1): adenylation selecting N5-hydroxyornithine [Structure-based inference; Homology]

References: PMID 25749409, doi:10.1007/s10534-015-9842-z